kuwanon G
Sus scrofa, Comparative Toxicogenomics Database, MeSH C095194

Kuwanon G results in decreased activity of protein:
- PNLIP (PMID 30032067)

Interactions in context:
- kuwanon G inhibits the reaction [PNLIP protein results in increased hydrolysis of 4-methylumbelliferyl oleate] (PMID 30032067)
